ESRP1 (Homo sapiens): relations recorded in Comparative Toxicogenomics Database
Pathway Commons computed the links between genes from records about chemicals. Many just mean that two genes share a chemical or a treatment in the cited papers.

ESRP1 has its expression controlled by FGF2 [PMID 37664457]; NOG [PMID 27188386].
ESRP1 is affected by 2,2',4,4'-Tetrabromodiphenyl ether [PMID 19095052]; Arsenic Trioxide [PMID 27829220]; BKM120 [PMID 36139627]; CH-223191 [PMID 28655636]; Copper [PMID 20971185]; Resveratrol [PMID 23557933]; all-trans-retinoic acid [PMID 21934132, 33167477]; benzo[a]pyrene [PMID 27901495]; bis(2-ethylhexyl) phthalate [PMID 31163220]; bisphenol A [PMID 37567409]; calcitriol [PMID 26485663]; carbamazepine [PMID 25979313]; dorsomorphin [PMID 27188386]; entinostat [PMID 26272509, 27188386]; ethanol [PMID 23378141]; folic acid [PMID 23378141]; fonofos [PMID 22847954]; kojic acid [PMID 16595896]; menadione [PMID 20044591]; mercury dibromide [PMID 26272509]; methylmercury chloride [PMID 23179753]; panobinostat [PMID 26272509, 27188386]; parathion [PMID 22847954]; perfluorooctanoic acid [PMID 36326898]; phenylmercury acetate [PMID 26272509].
ESRP1 is affected by quercetin [PMID 30152185]; ribonucleotide; silver molecular entity [PMID 29703973]; sodium arsenite [PMID 28589171, 28595984, 34032870]; sotorasib [PMID 36139627]; sunitinib [PMID 31533062]; terbufos [PMID 22847954]; trametinib [PMID 36139627]; trichostatin A [PMID 24935251, 26272509, 27188386]; valproic acid [PMID 23179753, 24383497, 25979313, 26272509, 27188386].